Organism: Talaromyces marneffei (strain ATCC 18224 / CBS 334.59 / QM 7333) (Penicillium marneffei)

Sub-pathway: protein N(6)-(lipoyl)lysine from octanoyl-[acyl-carrier-protein]
Step 2 of 2: Lipoyl synthase, mitochondrial, gene PMAA_003450, UniProt B6QSZ4, EC 2.8.1.8
  [[Fe-S] cluster scaffold protein carrying a second [4Fe-4S](2+) cluster] + N(6)-octanoyl-L-lysyl-[protein] + 2 oxidized [2Fe-2S]-[ferredoxin] + 2 S-adenosyl-L-methionine + 4 H(+) = [[Fe-S] cluster scaffold protein] + N(6)-[(R)-dihydrolipoyl]-L-lysyl-[protein] + 4 Fe(3+) + 2 hydrogen sulfide + 2 5'-deoxyadenosine + 2 L-methionine + 2 reduced [2Fe-2S]-[ferredoxin] [RHEA:16585]
  Cofactors: [4Fe-4S] cluster
  Location: Mitochondrion
  Function: Catalyzes the radical-mediated insertion of two sulfur atoms into the C-6 and C-8 positions of the octanoyl moiety bound to the lipoyl domains of lipoate-dependent enzymes, thereby converting the octanoylated domains into lipoylated derivatives.
  Evidence for the pathway: by sequence model

Pathway: protein lipoylation via endogenous pathway (protein modification) in Talaromyces marneffei (strain ATCC 18224 / CBS 334.59 / QM 7333) (Penicillium marneffei).
